Organism: Homo sapiens

Steps in order:

Step 1: Activated TLR4:TICAM1 recruits TRAF6
TRAF6 is recruited to the N-terminal domain of TICAM1 and this event is followed by auto polyubiquitination and oligomerization of TRAF6.
Reaction: TRIF:TRAM:TLR4:LY96:LPS:CD14 [endosome membrane] + TRAF6 [cytosol] => activated TLR4:TRIF:TRAF6 [endosome membrane]
Negative regulators: SARM:TICAM1:activated TLR4 [endosome membrane]
Where:
  TRIF:TRAM:TLR4:LY96:LPS:CD14 = complex of 2 TICAM1, TRAM:TLR4:LY96:LPS:CD14
  TRAM:TLR4:LY96:LPS:CD14 = complex of 2 MyrG-p-S16-TICAM2, TLR4:LY96:LPS:CD14
  MyrG-p-S16-TICAM2: with N-myristoylglycine at 2, O-phospho-L-serine at 16
  TLR4:LY96:LPS:CD14 = complex of 2 TLR4:LY96, 2 GPI-N345-CD14, 2 LPS
  TLR4:LY96 = complex of LY96, TLR4
  GPI-N345-CD14: with N-asparaginyl-glycosylphosphatidylinositolethanolamine at 345
  LPS = lipopolysaccharide
  activated TLR4:TRIF:TRAF6 = complex of TRIF:TRAM:TLR4:LY96:LPS:CD14, TRAF6
  SARM:TICAM1:activated TLR4 = complex of TRIF:TRAM:TLR4:LY96:LPS:CD14, SARM-1 (SARM1)
PMID: 20047764, 11057907, 9744859, 16306937, 15814722
Follows, from another pathway: Viral dsRNA:TLR3 recruits TRIF (TICAM1); TRAM:TLR4:LY96:LPS:CD14 recruits TRIF (TICAM1)
Leads to: step 2

Step 2: Auto ubiquitination of TRAF6 bound to the activated TLR4 complex
TRAF6 possesses ubiquitin ligase activity and undergoes K-63-linked auto-ubiquitination after its oligomerization. In the first step, ubiquitin is activated by an E1 ubiquitin activating enzyme. The activated ubiquitin is transferred to a E2 conjugating enzyme (a heterodimer of proteins Ubc13 and Uev1A) forming the E2-Ub thioester. Finally, in the presence of ubiquitin-protein ligase E3 (TRAF6, a RING-domain E3), ubiquitin is attached to the target protein (TRAF6 on residue Lysine 124) through an isopeptide bond between the C-terminus of ubiquitin and the epsilon-amino group of a lysine residue in the target protein. In contrast to K-48-linked ubiquitination that leads to the proteosomal degradation of the target protein, K-63-linked polyubiquitin chains act as a scaffold to assemble protein kinase complexes and mediate their activation through proteosome-independent mechanisms. This K63 polyubiquitinated TRAF6 activates the TAK1 kinase complex.
Reaction: activated TLR4:TRIF:TRAF6 [endosome membrane] + 3 ubiquitin [cytosol] => activated TLR4:TRIF:K63-pUb-TRAF6 [endosome membrane]
Where:
  ubiquitin = any of RPS27A(1-76), UBA52(1-76), UBB(1-76), UBB(77-152), UBB(153-228), UBC(1-76), UBC(77-152), UBC(153-228), UBC(229-304), UBC(305-380), UBC(381-456), UBC(457-532), UBC(533-608), UBC(609-684)
  activated TLR4:TRIF:K63-pUb-TRAF6 = complex of TRIF:TRAM:TLR4:LY96:LPS:CD14, K63polyUb-TRAF6
  K63polyUb-TRAF6: with ubiquitinylated lysine at 124
PMID: 17135271
Leads to: step 6, step 3

Step 3: Activated TLR4:TICAM1:K63pUb-TRAF6 recruits TAK1complex
TAK1-binding protein 2 (TAB2) and/or TAB3, as part of a complex that also contains TAK1 and TAB1, binds polyubiquitinated TRAF6. The TAB2 and TAB3 regulatory subunits of the TAK1 complex contain C-terminal Npl4 zinc finger (NZF) motifs that recognize with Lys63-pUb chains (Kanayama et al. 2004). The recognition mechanism is specific for Lys63-linked ubiquitin chains (Kulathu Y et al 2009). TAK1 can be activated by unattached Lys63-polyubiquitinated chains when TRAF6 has no detectable polyubiquitination (Xia et al. 2009) and thus the synthesis of these chains by TRAF6 may be the signal transduction mechanism.
As a de-ubiquitinating/de-ISGylating enzyme, severe acute respiratory syndrome coronavirus type 1 (SARS-CoV-1) 1a-encoded papain-like protease (PLPro or nsp3) antagonizes the host type I interferon (IFN) response by removing Lys63-linked ubiquitin chains of TRAF3 and TRAF6 (Li SW et al. 2016).
Reaction: 2 TAB1:TAB2,TAB3:TAK1 [cytosol] + activated TLR4:TRIF:K63-pUb-TRAF6 [endosome membrane] + 2 K63polyUb [cytosol] => activated TLR4:TICAM1:K63pUb-TRAF6:free K63pUb:TAK1complex [endosome membrane]
Where:
  TAB1:TAB2,TAB3:TAK1 = complex of TAB2,TAB3, TAB1, MAP3K7
  TAB2,TAB3 = any of TAB2, TAB3
  activated TLR4:TICAM1:K63pUb-TRAF6:free K63pUb:TAK1complex = complex of 2 TAB1:TAB2,TAB3:TAK1, activated TLR4:TRIF:K63-pUb-TRAF6, 2 K63polyUb
PMID: 19675569, 15327770, 10882101, 27164085
Leads to: step 4

Step 4: Activation of TAK1 complex bound to activated TLR4 complex
The TAK1 complex consists of Transforming growth factor-beta (TGFB)-activated kinase (TAK1) and TAK1-binding protein 1 (TAB1), TAB2 and TAB3. TAK1 requires TAB1 for its kinase activity (Shibuya et al. 1996, Sakurai et al. 2000). TAB1 promotes TAK1 autophosphorylation at the kinase activation lobe, probably through an allosteric mechanism (Brown et al. 2005, Ono et al. 2001). The TAK1 complex is regulated by polyubiquitination. Binding of TAB2 and TAB3 to Lys63-linked polyubiquitin chains leads to the activation of TAK1 by an uncertain mechanism. Binding of multiple TAK1 complexes to the same polyubiquitin chain may promote oligomerization of TAK1, facilitating TAK1 autophosphorylation and subsequent activation of its kinase activity (Kishimoto et al. 2000). The binding of TAB2/3 to polyubiquitinated TRAF6 may facilitate polyubiquitination of TAB2/3 by TRAF6 (Ishitani et al. 2003), which might result in conformational changes within the TAK1 complex that lead to TAK1 activation. Another possibility is that TAB2/3 may recruit the IKK complex by binding to ubiquitinated NEMO; polyubiquitin chains may function as a scaffold for higher order signaling complexes that allow interaction between TAK1 and IKK (Kanayama et al. 2004).
Reaction: activated TLR4:TICAM1:K63pUb-TRAF6:free K63pUb:TAK1complex [endosome membrane] + 4 ATP [cytosol] => 4 ADP [cytosol] + pT-MAP3K7:TAB1:TAB2,3:K63pUb-TRAF6:TICAM1:TRAM:TLR4:LY96:LPS:CD14: [endosome membrane]
Enzyme or catalyst: activated TLR4:TICAM1:K63pUb-TRAF6:free K63pUb:TAK1complex [endosome membrane], protein serine/threonine kinase activity (active unit: MAP3K7) (EC 2.7.11.-)
Where:
  pT-MAP3K7:TAB1:TAB2,3:K63pUb-TRAF6:TICAM1:TRAM:TLR4:LY96:LPS:CD14: = complex of activated TLR4:TRIF:K63-pUb-TRAF6, 2 TAB2,TAB3, 2 TAB1, 2 K63polyUb, 2 p-T184,T187-MAP3K7
  p-T184,T187-MAP3K7: with O-phospho-L-threonine at 184, O-phospho-L-threonine at 187
PMID: 16260493, 17496917, 15327770, 16186825, 10702308, 14633987
Leads to: step 5
Leads on, in another pathway, to: activated human TAK1 phosphorylates MKK3/MKK6; Activated TAK1 phosphorylates MKK4/MKK7; Activated TAK1 mediates phosphorylation of the IKK Complex

Step 5: Phosphorylated TAK1 leaves activated TLR receptor complex
Phosphorylated TAK1 complexed with TRAF6-TAB1-TAB2/TAB3 leaves the activated TLR4 complex and translocates to the cytosol
Reaction: pT-MAP3K7:TAB1:TAB2,3:K63pUb-TRAF6:TICAM1:TRAM:TLR4:LY96:LPS:CD14: [endosome membrane] => TRIF:TRAM:TLR4:LY96:LPS:CD14 [endosome membrane] + K63pUb-TRAF6:TAB1:TAB2,TAB3:free pUb:p-T-TAK1 [cytosol]
Where:
  K63pUb-TRAF6:TAB1:TAB2,TAB3:free pUb:p-T-TAK1 = complex of 2 TAB2,TAB3, K63polyUb-TRAF6, 2 TAB1, 2 p-T184,T187-MAP3K7, 2 K63polyUb
PMID: 12609980, 12242293

Step 6: Activated TRAF6 synthesizes unanchored polyubiquitin chains upon TLR stimulation
Polyubiquitinated TRAF6 (as E3 ubiquitin ligase) generates free K63 -linked polyubiquitin chains that non-covalently associate with ubiquitin receptors of TAB2/TAB3 regulatory proteins of the TAK1 complex, leading to the activation of the TAK1 kinase.
Reaction: ubiquitin => K63polyUb
Takes place in: cytosol
Enzyme or catalyst: K63-linked polyUb TRAF6 complexes [endosome membrane], ubiquitin-protein transferase activity (active unit: TRAF6) (EC 6.3.2.19)
Where:
  K63-linked polyUb TRAF6 complexes = any of p-IRAK2:K63-linked pUb oligo-TRAF6, activated TLR4:TRIF:K63-pUb-TRAF6
  p-IRAK2:K63-linked pUb oligo-TRAF6 = complex of p-IRAK2, 3 K63polyUb-TRAF6
  p-IRAK2: with phosphorylated residue
PMID: 19675569
Follows, from another pathway: Auto ubiquitination of oligo-TRAF6 bound to p-IRAK2 at endosome membrane
Leads on, in another pathway, to: Activated TRAF6:p-IRAK2 interacts with TAK1 complex upon TLR7/8 or 9 stimulation

Members (16): CD14, IRAK2, LY96, MAP3K7, RPS27A, SARM1, TAB1, TAB2, TAB3, TICAM1, TICAM2, TLR4, TRAF6, UBA52, UBB, UBC

Pathway: TRAF6-mediated induction of TAK1 complex within TLR4 complex
Reactome R-HSA-937072; GO: canonical NF-kappaB signal transduction (GO:0007249)

Parent pathway: TRIF (TICAM1)-mediated TLR4 signaling

In human, together with ubiquitin-conjugating E2-type enzymes UBC13 and UEV1A (also known as UBE2V1), TRAF6 catalyses Lys63-linked ubiquitination. It is believed that auto polyubiquitination and oligomerization of TRAF6 is followed by binding the ubiquitin receptors of TAB2 or TAB3 (TAK1 binding protein 2 and 3), which stimulates phosphorylation and activation of TGF beta-activated kinase 1(TAK1).
TAK1 phosphorylates IKK alpha and IKK beta, which in turn phosphorylate NF-kB inhibitors - IkB and eventually results in IkB degradation and NF-kB translocation to the nucleus. Also TAK1 mediates JNK and p38 MAP kinases activation by phosphorylating MKK4/7 and MKK3/6 respectivly resulting in the activation of many transcription factors.
The role of TRAF6 is somewhat controversial and probably cell type specific. TRAF6 autoubiquitination was found to be dispensable for TRAF6 function to activate TAK1 pathway. These findings are consistent with the new mechanism of TRAF6-mediated NF-kB activation that was suggested by Xia et al. (2009). TRAF6 generates unanchored Lys63-linked polyubiquitin chains that bind to the regulatory subunits of TAK1 (TAB2 or TAB3) and IKK(NEMO), leading to the activation of the kinases.
Xia et al. (2009) demonstrated in vitro that unlike polyubiquitin chains covalently attached to TRAF6 or IRAK, TAB2 and NEMO-associated ubiquitin chains were found to be unanchored and susceptible to N-terminal ubiquitin cleavage. Only K63-linked polyubiquitin chains, but not monomeric ubiquitin, activated TAK1 in a dose-dependent manner. Optimal activation of the IKK complex was achieved using ubiquitin polymers containing both K48 and K63 linkages.
Furthermore, the authors proposed that the TAK1 complexes might be brougt in close proximity by binding several TAB2/3 to a single polyubiquitin chain to facilitate TAK1 kinase trans-phosphorylation. Alternativly, the possibility that polyUb binding promotes allosteric activation of TAK1 complex should be considered (Walsh et al 2008).
PMID: 19675569, 19112497